# UBR5
Type: protein
Organism: Homo sapiens
Identifier: O95071
Protein name: E3 ubiquitin-protein ligase UBR5

Curated causal relations that act on it:
1. TCEA1 (Transcription elongation factor A protein 1) up-regulates UBR5 by binding.
  Evidence (PMID 21127351; Homo sapiens): We show that the e3 ubiquitin ligase ubr5 associates with the cdk9 subunit of positive transcription elongation factor b to mediate its polyubiquitination in human cells. Tfiis also binds ubr5 to stimulate cdk9 polyubiquitination.
2. UBE2D2 (Ubiquitin-conjugating enzyme E2 D2) up-regulates the activity of UBR5 by ubiquitination.
  Evidence (PMID 11714696; in vitro): Using an in vitro reconstitution, specific E2 (ubiquitin-conjugating) enzymes (human UbcH4, UbcH5B, and UbcH5C) transferred ubiquitin molecules to hHYD, leading to the ubiquitination of TopBP1. TopBP1 was usually ubiquitinated and degraded by the proteosome, whereas X-irradiation diminished the ubiquitination of TopBP1 probably via the phosphorylation, resulting in the stable colocalization of up-regulated TopBP1 with gamma-H2AX nuclear foci in DNA breaks.
3. UBE2D3 (Ubiquitin-conjugating enzyme E2 D3) up-regulates the activity of UBR5 by ubiquitination.
  Evidence (PMID 11714696; in vitro): Using an in vitro reconstitution, specific E2 (ubiquitin-conjugating) enzymes (human UbcH4, UbcH5B, and UbcH5C) transferred ubiquitin molecules to hHYD, leading to the ubiquitination of TopBP1. TopBP1 was usually ubiquitinated and degraded by the proteosome, whereas X-irradiation diminished the ubiquitination of TopBP1 probably via the phosphorylation, resulting in the stable colocalization of up-regulated TopBP1 with gamma-H2AX nuclear foci in DNA breaks.
4. Ub:E2 (complex: E2 conjugating enzyme, Ubiquitin) up-regulates the activity of UBR5 by ubiquitination.
  Evidence (PMID 34199813; Homo sapiens): The ubiquitination process is mediated sequentially by three classes of enzymes consisting of a Ub-activating enzyme E1, a Ub-conjugating enzyme E2, and a Ub ligase E3. Ub is first activated by E1 in an adenosine 5′-triphosphate (ATP)-dependent manner t